aluminum fluoride
organism not stated, Comparative Toxicogenomics Database, MeSH C032311

Aluminum fluoride results in increased activity of protein:
- GNAS (PMID 7961906)

Aluminum fluoride affects the susceptibility to protein:
- HERC1 (PMID 14960311)

Aluminum fluoride affects the activity of protein:
- NR3C1 (PMID 2191718)
